MLXIP-MLX transcription factor complex
Organism: Homo sapiens
Complex Portal accession: CPX-2525
Also called: MondoA-MLX complex

Transcriptional activator which recognizes an E box hexanucleotide DNA consensus sequence 5'-CACGTG-3' located within gene promoters. Regulates genes involved in glucose and glutamine metabolism. MondoA associates with the mitochondrial outer membrane, where it acts as a nutrient senor, binding glycolytic intermediates such as glucose 6-phosphate which trigger migration to the nucleus.

Properties: The C-terminal basic-helix-loop-helix-leucine zipper domain (bHLHZ region) is important for DNA binding with each component of the complex interacting with half of the recognition site. The C-termini of the leucine zipper regions are responsible for heterodimerization.

Gene Ontology: DNA-binding transcription activator activity, RNA polymerase II-specific (GO:0001228); RNA polymerase II cis-regulatory region sequence-specific DNA binding (GO:0000978); positive regulation of transcription by RNA polymerase II (GO:0045944); RNA polymerase II transcription regulator complex (GO:0090575); nucleus (GO:0005634); glucose homeostasis (GO:0042593)

Components:
MLXIP (MLX-interacting protein, UniProt Q9HAP2)
MLX (Max-like protein X, UniProt Q9UH92)

hu.MAP: huMAP3_04414.1, huMAP3_01611.1, huMAP3_06214.1
Evidence: biological system reconstruction evidence based on inference from background scientific knowledge used in manual assertion (ECO:0005547)
References: PMID 11073985, PMID 24384812